Bordbar2011_TissueSpecific-Adipocyte_MetabolicNetwork (BioModels MODEL1111070000): Transport, Peroxisomal
Organism: Homo sapiens
10 reactions.

reaction | equation | compartment | EC | gene rule | PMID
ATP/ADP transport, peroxisome | ADP [cytoplasm] + ATP [peroxisome] ⇌ ATP [cytoplasm] + ADP [peroxisome] | several | - | - | -
CO2 peroxisomal transport | CO2 [cytoplasm] ⇌ CO2 [peroxisome] | several | - | - | -
dimethylallyl diphosphate transport, peroxisome | Dimethylallyl diphosphate [peroxisome] ⇌ Dimethylallyl diphosphate [cytoplasm] | several | - | - | -
H2O2 transport, peroxisomal | Hydrogen peroxide [cytoplasm] ⇌ Hydrogen peroxide [peroxisome] | several | - | - | -
H2O transport, peroxisomal | H2O [cytoplasm] ⇌ H2O [peroxisome] | several | - | - | -
isopentenyl diphosphate transport, peroxisome | Isopentenyl diphosphate [peroxisome] ⇌ Isopentenyl diphosphate [cytoplasm] | several | - | - | -
mevalonate transport, peroxisome | (R)-Mevalonate [peroxisome] ⇌ (R)-Mevalonate [cytoplasm] | several | - | - | -
O2 transport, peroxisomal | O2 [cytoplasm] ⇌ O2 [peroxisome] | several | - | - | -
phosphatidate reversible transport, mitochondrial, adipocyte | Phosphatidate, adipocyte [cytoplasm] ⇌ Phosphatidate, adipocyte [mitochondrion] | several | - | - | -
phosphate peroxisomal transport via proton symport | H+ [cytoplasm] + Phosphate [cytoplasm] ⇌ H+ [peroxisome] + Phosphate [peroxisome] | several | - | - | -